Thiocholine
Anopheles gambiae, Comparative Toxicogenomics Database, MeSH D013860

Interactions in context:
- ACE1 protein results in increased metabolism of Thiocholine analog (PMID 19607916)
